Relations of Homo sapiens NF1P8 in Comparative Toxicogenomics Database, through Pathway Commons

NF1P8 is affected by cadmium dichloride [PMID 26472689].